Caption: Interactions between signalling modules. The 12 signalling modules identified by the PRODISTIN method are represented as circles. The lines between circles represent the 30 protein-protein interactions linking the signalling modules. The 16 blue lines and the 14 red lines correspond to protein-protein interactions linking different modules in the same pathway and in different pathways respectively. The INS2 module is disconnected from the other signalling modules since only direct interactions between modules are here represented.
Paper: Defining a Modular Signalling Network from the Fly Interactome. Anaïs Baudot, et al. BMC Syst Biol. 2008;2:45-45. PMC2405789, F3
Pathway figure: Interactions between signalling modules
